Signalling family: UCN signalling
Organism: Mus musculus
Source: CellChatDB v2

Ligand -> receptor pairs (+ joins subunits):
1. Ucn -> Crhr1 (secreted signaling; KEGG: mmu04080)
2. Ucn -> Crhr2 (secreted signaling; KEGG: mmu04080)
3. Ucn2 -> Crhr1 (secreted signaling; KEGG: mmu04080)
4. Ucn2 -> Crhr2 (secreted signaling; KEGG: mmu04080)
5. Ucn3 -> Crhr1 (secreted signaling; KEGG: mmu04080)
6. Ucn3 -> Crhr2 (secreted signaling; KEGG: mmu04080)

Ligand-side genes: Ucn (Urocortin); Ucn2 (Urocortin-2); Ucn3 (Urocortin-3)
Receptor genes: Crhr1 (Corticotropin-releasing hormone receptor 1); Crhr2 (Corticotropin-releasing hormone receptor 2)